# Glu-P-1
KEGG compound C19244
Also called: 2-Amino-6-methyldipyrid[1,2-a:3',2'-d]imidazole

## Properties
Formula: C11H10N4
Exact mass: 198.0905
Mol weight: 198.22

## Cross-references
CAS: 67730-11-4
PubChem: 124489916
ChEBI: 82330
